Reaction: PMF (MNXM01) [side 1] + alanine (MNXM733981) [side 1] = PMF (MNXM01) [side 2] + alanine (MNXM733981) [side 2]
Mass and charge balanced. Transport between compartments.
Compounds:
- PMF (MNXM01; mnx:PMF), H, charge 1, SMILES [H+]
- alanine (MNXM733981; chebi:16449), C3H7NO2, charge 0, SMILES CC(N)C(=O)O

The same reaction in each source database:
- SABIO-RK: H+ [inside] + Alanine [inside] <=> H+ [outside] + Alanine [outside]

Names: 13939

Source identifiers: SABIO-RK 13939#1
MetaNetX MNXR151245
